campesine A + S-adenosyl-L-methionine = campesine B + S-adenosyl-L-homocysteine + H(+)
Rhea reaction RHEA:82823

Left side:
- campesine A [campesine A(1+)]: CHEBI:232509; formula C16H24N3, charge 1; SMILES CC(C)[C@H]1CN[C@@H](Cc2c[nH]c3ccccc23)C[NH2+]1
- S-adenosyl-L-methionine [S-adenosyl-L-methionine zwitterion]: CHEBI:59789; formula C15H23N6O5S, charge 1; SMILES C[S+](CC[C@H]([NH3+])C(=O)[O-])C[C@H]1O[C@@H](n2cnc3c(N)ncnc32)[C@H](O)[C@@H]1O
Right side:
- campesine B [campesine B(1+)]: CHEBI:232510; formula C17H26N3, charge 1; SMILES CC(C)[C@H]1CN[C@@H](Cc2c[nH]c3ccccc23)C[NH+]1C
- S-adenosyl-L-homocysteine [S-adenosyl-L-homocysteine zwitterion]: CHEBI:57856; formula C14H20N6O5S, charge 0; SMILES Nc1ncnc2c1ncn2[C@@H]1O[C@H](CSCC[C@H]([NH3+])C(=O)[O-])[C@@H](O)[C@H]1O
- H(+) [hydron]: CHEBI:15378; formula H, charge 1; SMILES [H+]
Reaction SMILES (left to right): CC(C)[C@H]1CN[C@@H](CC2=CNC3=CC=CC=C23)C[NH2+]1.C[S+](CC[C@H]([NH3+])C(=O)[O-])C[C@H]1O[C@@H](N2C=NC3=C2N=CN=C3N)[C@H](O)[C@@H]1O>>CC(C)[C@H]1CN[C@@H](CC2=CNC3=CC=CC=C23)C[NH+]1C.NC1=NC=NC2=C1N=CN2[C@@H]1O[C@H](CSCC[C@H]([NH3+])C(=O)[O-])[C@@H](O)[C@H]1O.[H+]
Status: approved, chemically balanced.

Enzymes curated in Swiss-Prot (1 proteins, 1 organisms):
- Aspergillus campestris (strain IBT 28561): cpsF, Methyltransferase cpsF (A0A2I1CSH5; physiological direction left-to-right; experimental; PMID:38527935)

Literature: PMID:38527935
